Glucose-Alanine Cycle (SMP0000127, PW000046)

Organism: Homo sapiens
Category: Metabolite Pathway / Metabolic

Summary:
The glucose-alanine cycle—also referred to in the literature as the Cahill cycle or the alanine cycle—involves muscle protein being degraded to provide more glucose to generate additional ATP for muscle contraction. It allows pyruvate and glutamate to be transported out of muscle tissue to the liver where gluconeogenesis takes place to supply the muscle tissue with more glucose as mentioned previously. To initiate the cycle, muscle and tissues that catabolize amino acids for fuel generate amino groups—most commonly in the form of glutamate—through the process of transamination. These amino groups are transferred via alanine aminotransferase to pyruvate (a product of glycolysis) to form alanine and alpha-ketoglutarate. Alanine subsequently moves through the circulatory system to the liver where the reaction previously catalyzed by alanine aminotransferase is reversed to produce pyruvate. This pyruvate is converted into glucose through the process of gluconeogenesis which subsequently is transported back to the muscle tissue. Meanwhile, glutamate dehydrogenase in the mitochondria catabolizes glutamate into ammonium. Ammonium moves on to form urea in the urea cycle.

Steps:
1. Transport: D-Glucose [Cytosol] => D-Glucose; transporter: Solute carrier family 2, facilitated glucose transporter member 2 (SLC2A2)
2. Transport: D-Glucose => D-Glucose [Cytoplasm]; transporter: Solute carrier family 2, facilitated glucose transporter member 4 (SLC2A4)
3. Transport: L-Alanine => L-Alanine [Cytosol]; transporter: Sodium-coupled neutral amino acid transporter 4 (SLC38A4)
4. Transport: L-Alanine [Cytoplasm] => L-Alanine; transporter: Neutral amino acid transporter A (SLC1A4)
5. L-Alanine [Cytoplasm] + Oxoglutaric acid [Cytosol] <=> Pyruvic acid [Cytoplasm] + L-Glutamic acid [Cytoplasm]; catalysed by Alanine aminotransferase 1 (GPT) in Cytosol, Alanine aminotransferase 2 (GPT2) in Cytoplasm; EC 2.6.1.2
6. Transport: Hydrogen Ion [Cytosol] + L-Glutamic acid [Cytosol] => L-Glutamic acid [Mitochondrial Matrix] + Hydrogen Ion [Mitochondrial Matrix]; transporter: Mitochondrial glutamate carrier 1 (SLC25A22)
7. Water + L-Glutamic acid + NAD => Ammonia + Oxoglutaric acid + NADH; catalysed by Glutamate dehydrogenase 1, mitochondrial (GLUD1); EC 1.4.1.3; in Mitochondrial Matrix

Linked pathways:
Glycolysis (SMP0000040) via Pyruvic acid, D-Glucose; Urea Cycle (SMP0000059) via Ammonia; Aspartate Metabolism (SMP0000067) via Pyruvic acid; Gluconeogenesis (SMP0000128) via Pyruvic acid, D-Glucose; Protein Degradation via L-Glutamic acid

Proteins:
Solute carrier family 2, facilitated glucose transporter member 2 (SLC2A2, P11168); Alanine aminotransferase 2 (GPT2, Q8TD30); Mitochondrial glutamate carrier 1 (SLC25A22, Q9H936); Neutral amino acid transporter A (SLC1A4, P43007); Alanine aminotransferase 1 (GPT, P24298); Sodium-coupled neutral amino acid transporter 4 (SLC38A4, Q969I6); Solute carrier family 2, facilitated glucose transporter member 4 (SLC2A4, P14672); Glutamate dehydrogenase 1, mitochondrial (GLUD1, P00367)

Metabolites:
Ammonia; D-Glucose; Hydrogen Ion; L-Alanine; L-Glutamic acid; NAD; NADH; Oxoglutaric acid; Pyruvic acid; Water

References:
PMID 4567003, PMID 25758935, PMID 11863375, PMID 14702039, PMID 11342143, PMID 11414754, PMID 9119391, PMID 1931970, PMID 15489334